L-tyrosine + reduced [NADPH--hemoprotein reductase] + O2 = L-dopa + oxidized [NADPH--hemoprotein reductase] + H2O + H(+)
Rhea reaction RHEA:81063

Left side:
- L-tyrosine [L-tyrosine zwitterion]: CHEBI:58315; formula C9H11NO3, charge 0; SMILES [NH3+][C@@H](Cc1ccc(O)cc1)C(=O)[O-]
- reduced [NADPH--hemoprotein reductase]: GENERIC:11964; reactive part FMNH2 (CHEBI:57618)
- O2 [dioxygen]: CHEBI:15379; formula O2, charge 0; SMILES O=O
Right side:
- L-dopa [L-dopa zwitterion]: CHEBI:57504; formula C9H11NO4, charge 0; SMILES [NH3+][C@@H](Cc1ccc(O)c(O)c1)C(=O)[O-]
- oxidized [NADPH--hemoprotein reductase]: GENERIC:11965; reactive part FMN (CHEBI:58210)
- H2O [water]: CHEBI:15377; formula H2O, charge 0; SMILES O
- H(+) [hydron]: CHEBI:15378; formula H, charge 1; SMILES [H+]
Reaction SMILES (left to right): [NH3+][C@@H](CC1=CC=C(O)C=C1)C(=O)[O-].CC1=C(C)C=C2C(=C1)NC1=C(NC(=O)NC1=O)N2C[C@H](O)[C@H](O)[C@H](O)COP(=O)([O-])[O-].O=O>>[NH3+][C@@H](CC1=CC=C(O)C(O)=C1)C(=O)[O-].CC1=C(C)C=C2C(=C1)/N=C1/C(=O)[N-]C(=O)N=C1N2C[C@H](O)[C@H](O)[C@H](O)COP(=O)([O-])[O-].[H]O[H].[H+]
Status: approved, chemically balanced.

Enzymes curated in Swiss-Prot (1 proteins, 1 organisms):
- Lophophora williamsii (Peyote) (Echinocactus williamsii): CYP76AD94, Cytochrome P450 monooxygenase 76AD94 (A0AA51VJB7; physiological direction left-to-right; experimental; PMID:37675639)

Literature: PMID:37675639
